# References for The Glucose PTS Inhibitor Dysgalacticin (Dysgalacticin) Family (TC 8.B.18)

Heng, N.C., N.L. Ragland, P.M. Swe, H.J. Baird, M.A. Inglis, J.R. Tagg, and R.W. Jack. (2006). Dysgalacticin: a novel, plasmid-encoded antimicrobial protein (bacteriocin) produced by Streptococcus dysgalactiae subsp. equisimilis. Microbiology 152: 1991-2001. 16804174
Swe, P.M., G.M. Cook, J.R. Tagg, and R.W. Jack. (2009). Mode of action of dysgalacticin: a large heat-labile bacteriocin. J Antimicrob Chemother 63: 679-686.
Swe, P.M., N.C. Heng, G.M. Cook, J.R. Tagg, and R.W. Jack. (2010). Identification of DysI, the immunity factor of the streptococcal bacteriocin dysgalacticin. Appl. Environ. Microbiol. 76: 7885-7889.